MNXR171690: reaction in the MetaNetX namespace

Reaction: 2 Fe(II)-[cytochrome b5] (MNXM1090125) + N(omega)-hydroxy-N(delta)-methyl-L-arginine (MNXM747800) = 2 Fe(III)-[cytochrome b5] (MNXM1090126) + N(delta)-methyl-L-arginine (MNXM62967) + H2O (WATER)
Not balanced or not checked.
Compounds:
- Fe(II)-[cytochrome b5] (MNXM1090125; rheaG:10438)
- N(omega)-hydroxy-N(delta)-methyl-L-arginine (MNXM747800; chebi:144929), C7H17N4O3, charge 1, SMILES CN(CCC[C@H]([NH3+])C(=O)[O-])C(=[NH2+])NO
- Fe(III)-[cytochrome b5] (MNXM1090126; rheaG:10439)
- N(delta)-methyl-L-arginine (MNXM62967; chebi:144928), C7H17N4O2, charge 1, SMILES CN(CCC[C@H]([NH3+])C(=O)[O-])C(N)=[NH2+]
- H2O (WATER; mnx:WATER), H2O, charge 0, SMILES [H]O[H]

The same reaction in each source database:
- Rhea 61712: N(omega)-hydroxy-N(delta)-methyl-L-arginine + 2 Fe(II)-[cytochrome b5] + 2 H(+) = N(delta)-methyl-L-arginine + 2 Fe(III)-[cytochrome b5] + H2O
